Reaction: S-adenosyl-L-homocysteine + H(+) + 8-O-methyldihydrosterigmatocystin = S-adenosyl-L-methionine + dihydrosterigmatocystin
Mass and charge balanced.

The same reaction in each source database:
- KEGG: S-Adenosyl-L-methionine + Dihydrosterigmatocystin <=> S-Adenosyl-L-homocysteine + Dihydro-O-methylsterigmatocystin
- MetaCyc: S-adenosyl-L-methionine + dihydrosterigmatocystin => H+ + 8-O-methyldihydrosterigmatocystin + S-adenosyl-L-homocysteine
- Rhea: dihydrosterigmatocystin + S-adenosyl-L-methionine = 8-O-methyldihydrosterigmatocystin + S-adenosyl-L-homocysteine + H(+)
- ModelSEED: S-Adenosyl-L-methionine + dihydrosterigmatocystin = S-Adenosyl-homocysteine + H+ + dihydro-O-methylsterigmatocystin
- ModelSEED: S-Adenosyl-L-methionine + dihydrosterigmatocystin = S-Adenosyl-homocysteine + H+ + Dihydromethylsterigmatocystin

Names: S-adenosyl-L-methionine:dihydrosterigmatocystin 8-O-methyltransferase; RXN-9501.c; sterigmatocystin 8-O-methyltransferase
EC numbers: 2.1.1.110 (sterigmatocystin 8-O-methyltransferase)
Source identifiers: KEGG R10307, MetaCyc RXN-9501, Rhea 35767, ModelSEED rxn25632, ModelSEED rxn40144
MetaNetX MNXR113663
